Pathway figure: Schematic diagram of the possible signaling pathway or pathways linking increased intracellular phosphate utilization and phosphate retention
Paper: Interactions of Phosphate Metabolism With Serious Injury, Including Burns. Craig Porter, et al. JBMR Plus. 2017 Oct;1(2):59-65. PMC6124193, F1
Candidate Homo sapiens genes, from OCR of the figure and alias matching: FGF14, FGF5, FGF13, FGF22, FGF20, FGF21, FGF19, FGF23, FGF4, CASR, FGF1, FGF2, FGF3, FGF6, FGF7, FGF8, FGF9, FGF10, FGF11, FGF12, FGF16, FGF18, FGF17, PPOX

Caption: A schematic diagram of the possible signaling pathway or pathways linking increased intracellular phosphate utilization and phosphate retention.
